Variant: HSD11B1 mutation
KEGG variant 3290v1, Homo sapiens
Type: Loss of function
Gene: HSD11B1  hydroxysteroid 11-beta dehydrogenase 1

Variations
  mutations; OmimVar: 600713

Networks
  Steroid hormone biosynthesis (nt06019)

Diseases
  Cortisone reductase deficiency (H01111)

References
  Biason-Lauber A et al. Apparent cortisone reductase deficiency: a rare cause of hyperandrogenemia and hypercortisolism. Horm Res 53:260-6 (2000) doi:10.1159/000023577
  Lawson AJ et al. Cortisone-reductase deficiency associated with heterozygous mutations in 11beta-hydroxysteroid dehydrogenase type 1. Proc Natl Acad Sci U S A 108:4111-6 (2011) doi:10.1073/pnas.1014934108
